A compound

Properties:
  Formula: C20H12O
  Exact mass: 268.0888
  Mol weight: 268.3087

Name of this compound: 5-Hydroxybenzo[a]pyrene
KEGG compound C14559

Cross-references:
  CAS: 24027-84-7
  PubChem: 17395559
  ChEBI: 34456
  NIKKAJI: J2.767G
